Organism: Caenorhabditis elegans

Ligands in cell-cell communication lists:
grd-11: listed by Armingol 2022; Hedgehog signaling; membrane-bound; DHH to PTCH1; literature supported
wrt-5 (Warthog protein 5): listed by Armingol 2022; Hedgehog signaling; secreted; DHH to PTCH1; literature supported

Receptor: ptc-1
Protein name: Protein patched homolog 1